Curated chemical-gene interactions, Comparative Toxicogenomics Database
Organism: Homo sapiens

The compound results in increased activity of protein:
- NR1I3 (PMID 26231822)

Compound: 2,3,3',4',6-pentachlorobiphenyl (MeSH C032903)
